Reaction: H2O + Mannohexaose <-> hydrolyzed Mannohexaose (SABIO-RK)
MetaNetX Reaction: MNXR132064

Bacillus subtilis: mannan endo-1,4-beta-mannosidase (EC 3.2.1.78), Q5PSP8. Source: From structure to function: insights into the catalytic substrate specificity and thermostability displayed by Bacillus subtilis mannanase BCman (PMID 18455734).
  H2O + Mannohexaose => hydrolyzed Mannohexaose
  values for wildtype, pH 7.0, 37.0 °C: kcat/Km(Mannohexaose) 6.667 M^-1 s^-1